References for The 7 TMS Domain-containing Protein (7DCP) Family (TC 9.B.313)

Kulkarni, R.D., M.R. Thon, H. Pan, and R.A. Dean. (2005). Novel G-protein-coupled receptor-like proteins in the plant pathogenic fungus Magnaporthe grisea. Genome Biol 6: R24.